Reaction: O2 + (S)-2-Hydroxyisovalerate <-> H2O2 + alpha-Ketovaline (SABIO-RK)

Rattus norvegicus: (S)-2-hydroxy-acid oxidase (EC 1.1.3.15), Hao2 (Q07523). Source: Rat kidney L-alpha-hydroxy acid oxidase: isolation of enzyme with one flavine coenzyme per two subunits (PMID 1148170).
  O2 + (S)-2-Hydroxyisovalerate => H2O2 + alpha-Ketovaline; tissue kidney; rate law Michaelis-Menten; pH 8.4, 25 °C; Km((S)-2-Hydroxyisovalerate) 0.008 M, Vmax 1.55e-06 mol s^-1 g^-1